Reaction: NAD+ + Phenylethyl alcohol <-> NADH + H+ + Phenylacetaldehyde (SABIO-RK)
Pathways: Phenylalanine metabolism
KEGG Reaction: R02611
MetaNetX Reaction: MNXR95722
MetaCyc Reaction: RXN-7700

Brevibacterium sp.: alcohol dehydrogenase (EC 1.1.1.1). Source: Purification and characterization of the alcohol dehydrogenase with a broad substrate specificity originated from 2-phenylethanol-assimilating Brevibacterium sp. KU 1309 (PMID 16243283).
  - Phenylethyl alcohol + NAD+ => NADH + H+ + Phenylacetaldehyde; rate law Michaelis-Menten; pH 10.4, 25 °C; concentration(Phenylethyl alcohol) 0 to 0.005 M, Km(Phenylethyl alcohol) 2.5e-05 M, concentration(NAD+) 0.0005 M
  - H+ + NADH + Phenylacetaldehyde => NAD+ + Phenylethyl alcohol; rate law Michaelis-Menten; pH 10.4, 25 °C; Km(Phenylacetaldehyde) 0.000261 M
  - NAD+ + Phenylethyl alcohol => NADH + Phenylacetaldehyde + H+
  - NADH + Phenylacetaldehyde + H+ => Phenylethyl alcohol + NAD+